Target: CBLN3
Organism: Homo sapiens
Identifier: Q6UW01
Protein name: Cerebellin-3

Regulation collected from pathway and interaction resources:
Binding partners, no direction known: CBLN1 [HINT, HPRD; PMID 10964938, 17030622]

Intercellular roles and location: ecm, intracellular, ligand, secreted